Organism: Homo sapiens
Source: Almen2009, functional category of intercellular communication
Parent category: receptor

Members (9):
1. FCER2, FCGR1A, FCGR2A, FCGR2C, FCGRT, FCRL1, FCRL2, FCRL3, FCRL6

Category: fc